Data on one enzyme class from the literature (BRENDA)
Reaction: ATP + pantetheine = ADP + pantetheine 4'-phosphate

Nishimura, N.; Kakimoto, T.; Chibata, I. Mechanism of coenzyme A biosynthesis by Sarcina lutea (1983), J. Ferment. Technol., 61, 95-99.
Organisms: Micrococcus luteus
Natural substrates and products: ATP + pantetheine -> ADP + pantetheine 4'-phosphate (involved in biosynthesis of CoA)
Substrates and products: ATP + pantetheine -> ADP + pantetheine 4'-phosphate
Localisation: cytosol

Novelli, G.D. Enzymatic synthesis and structure of CoA (1953), Fed. Proc., 12, 675-681.
Organisms: Columba sp., Sus scrofa
Natural substrates and products: ATP + pantetheine -> ADP + pantetheine 4'-phosphate (involved in biosynthesis of CoA) [Sus scrofa, Columba sp.]
Substrates and products: ATP + pantetheine -> ADP + pantetheine 4'-phosphate [Sus scrofa, Columba sp.]
Localisation: cytosol [Sus scrofa, Columba sp.]; not in microsomes or mitochondria [Sus scrofa, Columba sp.]
Source tissue: liver [Sus scrofa, Columba sp.]

Enzyme: EC 2.7.1.34: pantetheine kinase.
Class: Transferases > Transferring phosphorus-containing groups > Phosphotransferases with an alcohol group as acceptor
Synonyms: kinase (phosphorylating), pantetheine, pantetheine kinase (phosphorylating)
KEGG pathways: Pantothenate and CoA biosynthesis